Text mining of the figure suggests these Homo sapiens genes: MAPK8, MAPK9, MAPK10, HMOX1, SOD1, SOD2, SOD3, SLCO6A1, GSTK1, GSTA1, GSTA2, GSTA3, GSTA4, GSTA5, GSTM1, GSTM2, GSTM3, GSTM4, GSTM5, GSTO1, GSTO2, GSTP1, GSTT1, GSTT2, GSTZ1, GSTT2B, DECR1, NQO1, SIRT1, TP53, TP63, TP73, RELA, SYT1, GORASP1, WNK1, NFKB1, TNF, IL1A, IL1B, IL6, CDKN1A, TCEAL1, NSG1, H3P16, GABPA, NFE2L2, CDKN2A, H3P10

Caption: SVHRSP alleviates age-related cognitive deficiency by reducing oxidative stress and neuroinflammation. SVHRSP can enhance the expression of the SIRT1 protein, reduce P53 activity, promote the nuclear translocation of the NRF2 transcription factor, and induce the expression of antioxidant enzymes such as SOD1, NQO1, and HO-1 to counteract oxidative stress. Furthermore, SVHRSP inhibits the expression of senescence markers P16 and P21 proteins. Additionally, by suppressing NF-κB pathway activation, SVHRSP suppresses the release of inflammatory factors IL-1β, TNF-α, and IL-6. (The graphical abstract is depicted by Figdraw 2.0.)
Paper: SVHRSP Alleviates Age-Related Cognitive Deficiency by Reducing Oxidative Stress and Neuroinflammation. Yingzi Wang, et al. Antioxidants (Basel). 2024 Jun;13(6). PMC11200511, F5
Pathway figure: SVHRSP alleviates age-related cognitive deficiency by reducing oxidative stress and neuroinflammation
